hsa-miR-365a-3p
Homo sapiens, DIANA-TarBase

Experimentally supported targets (189):
ACVR1, ADAM10, ADPRH, ADSL, ANKFY1, ANKRD11, AP1G1, ASF1A, ATF2, ATL3, AZI2, BAG2, BCL2, BLTP1, BRWD1, CBFB, CCND2, CHD1, CHD6, CHD8, CLCN3, CLNS1A, CNOT9, COQ10B, CTTNBP2NL,
DAB2, DCTN1, DHX36, DLD, DMXL2, DPH6, DPYD, DSE, DUSP1, E2F2, EDEM3, EIF2AK2, ELMO1, EMSY, EPC1, EPHA2, ETS1, FBXL4, FBXO46, FEZ2, FNBP1, G3BP1, GATAD2B, GFOD1, GPBP1,
GTPBP4, GYG1, H2AX, HDGF, HIPK2, HMGA2, HYCC2, IRF8, KANSL1, KAT2A, KAT6A, KCNN3, KIF3A, L2HGDH, LARS1, LCOR, LDAH, LPP, LRRC8B, LYSMD3, MACROH2A1, MARK2, MCOLN2, MDM2, METAP2,
MICB, MMD, MPZL1, MTR, MVP, MYLIP, NFE2L2, NFIA, NOLC1, NPLOC4, NR3C1, NUCKS1, NUFIP2, NUP58, OXR1, PAICS, PALS1, PANK3, PAPOLA, PAQR8, PCNP, PDCD11, PHF14, PIKFYVE, PIP5K1B,
PLAGL2, PLEC, PPP1CC, PPP2CB, PRKACA, PRKCB, PRNP, PRRC1, PRRC2B, PSIP1, PSME3, PTBP3, PTEN, PTPN12, PTPN6, PTPRJ, RAB21, RABGGTA, RAC1, RAPGEF6, RASD1, RBM15B, REL, RIF1, RIT1,
RMP64, RND3, RNF138, RPA2, RSBN1L, SAAL1, SCAF11, SCAMP1, SEC11C, SH3PXD2A, SHOC2, SIRAL1, SKI, SLAMF1, SLC10A7, SLC11A2, SLC35H1, SLC43A3, SLC5A3, SMC1A, SNRNP200, SON, SOX9, SRGAP1, SRRM1,
SRSF11, SSR2, SSTR2, SSX2IP, ST6GAL1, STK16, SYNE2, TAOK3, TAPBP, TBC1D14, TBC1D31, TECPR1, TLR3, TMEM87A, TMX1, TMX4, TNFRSF10A, TOP2B, TRA2B, TRAM1, TRPS1, UBAC2, UBB, USP14, USP22,
USP28, UTP14C, VGLL4, WASHC4, WIPI2, XPC, YRDC, YTHDF3, YWHAZ, ZDBF2, ZKSCAN1, ZNF644, ZNF680, ZZEF1
